A biochemical reaction

[Equation]
3-Dehydroshikimate <=> 3,4-Dihydroxybenzoate + H2O

[Compounds]
- H2O (C00001, H2O)
- 3,4-Dihydroxybenzoate (C00230, C7H6O4)
- 3-Dehydroshikimate (C02637, C7H8O5)

[Substrate-product pairs]
- 3,4-Dihydroxybenzoate / 3-Dehydroshikimate (RC00568)

[Pathways]
- Phenylalanine, tyrosine and tryptophan biosynthesis (map00400)
- Biosynthesis of various siderophores (map00975)
- Metabolic pathways (map01100)
- Biosynthesis of secondary metabolites (map01110)

[Modules]
- Petrobactin biosynthesis, spermidine => petrobactin (M01060)

Name of this reaction: 3-dehydroshikimate hydro-lyase
KEGG reaction R01627

[Enzymes]
- 3-dehydroshikimate dehydratase (EC 4.2.1.118)

[Orthologs]
- 3-dehydroshikimate dehydratase (quiC, K09483)
- 3-dehydroshikimate dehydratase (asbF, K15652)
- 3-dehydroshikimate dehydratase (quiC1, QA-4, K26400)

[Cross-references]
- RHEA: 24851
